EC 2.1.1.1: nicotinamide N-methyltransferase (BRENDA) (part 1 of 3)
Synonyms: ANMT-1, B0303.2, methyltransferase, nicotinamide, nicotinamide N-methyl transferase, nicotinamide N-methyltransferase, NNMT
KEGG pathways: Nicotinate and nicotinamide metabolism

Cantoni, G.L. Methylation of nicotinamide with a soluble enzyme system from rat liver (1951), J. Biol. Chem., 189, 203-217.
Organisms: Rattus norvegicus
Natural substrates and products: L-methionine + nicotinamide -> L-homocysteine + 1-methylnicotinamide
Substrates and products: S-adenosyl-L-methionine + nicotinamide -> S-adenosyl-L-homocysteine + 1-methylnicotinamide (L-methionine + nicotinamide)
Localisation: soluble
Source tissue: liver

Alston, T.A.; Abeles, R.H. Substrate specificity of nicotinamide methyltransferase isolated from porcine liver (1988), Arch. Biochem. Biophys., 260, 601-608.
Organisms: Sus scrofa
Natural substrates and products: enzyme may function in detoxificating of numerous alkaloids
Substrates and products: S-adenosyl-L-methionine + 1,2,3,4-tetrahydroisoquinoline -> S-adenosyl-L-homocysteine + ?; S-adenosyl-L-methionine + 3-acetylpyridine -> S-adenosyl-L-homocysteine + ?; S-adenosyl-L-methionine + isoquinoline -> S-adenosyl-L-homocysteine + ?; S-adenosyl-L-methionine + nicotinamide -> S-adenosyl-L-homocysteine + 1-methylnicotinamide; S-adenosyl-L-methionine + quinoline -> S-adenosyl-L-homocysteine + ?; S-adenosyl-L-methionine + thionicotinamide -> S-adenosyl-L-homocysteine + 1-methylthionicotinamide
KM: 0.016 mM for S-adenosyl-L-methionine; 0.2 mM for 1,2,3,4-tetrahydroisoquinoline; 0.83 mM for nicotinamide; 1.3 mM for Quinoline; 1.5 mM for Isoquinoline
Specific activity: assay
Source tissue: liver
Subunits: monomer (1 * 27000, SDS-PAGE)
Molecular weight: 27000 Da (1 * 27000, SDS-PAGE); 27000-30000 Da (gel filtration, SDS-PAGE)
pH optimum: 7.2
pH range: 5.7-9.8 (about 50% of maximum activity at pH 5.7 and 9.8)
Temperature optimum: 25 °C (assay at)
Stability: glycerol stabilizes; thiols required for stability during isolation
Storage: -20°C, 20% glycerol w/v, stable for 1 month, partially purified enzyme; 4°C, 20% glycerol w/v, pH 7.6, 30% loss of activity, purified enzyme; 4°C, 20% w/v glycerol, stable for 1 week, partially purified enzyme

Rini, J.; Szumlanski, C.; Guerciolini, R.; Weinshilboum, R.M. Human liver nicotinamide N-methyltransferase: ion-pairing radiochemical assay, biochemical properties and individual variation (1990), Clin. Chim. Acta, 186, 359-374.
Organisms: Homo sapiens
Substrates and products: S-adenosyl-L-methionine + nicotinamide -> S-adenosyl-L-homocysteine + 1-methylnicotinamide
Inhibitors (-): not inhibitory: Ca2+, SKF 525A, 3,4-dimethoxy-5-hydroxybenzoic acid; N1-methylnicotinamide; S-adenosyl-L-homocysteine
KM: 0.00176 mM for S-adenosyl-L-methionine; 0.347 mM for nicotinamide
Source tissue: liver

Smith, M.L.; Burnett, D.; Bennett, P.; Waring, R.H.; Brown, H.M.; Williams, A.C.; Ramsden, D.B. A direct correlation between nicotinamide N-methyltransferase activity and protein levels in human liver cytosol (1998), Biochim. Biophys. Acta, 1442, 238-244.
Organisms: Homo sapiens
Specific activity: activity in different individuals, correlation with phenotypic differences
Localisation: cytosol
Source tissue: liver

Aksoy, S.; Szumlanski, C.L.; Weinshilboum, R.M. Human liver nicotinamide N-methyltransferase. cDNA cloning, expression, and biochemical characterization (1994), J. Biol. Chem., 269, 14835-14840.
Organisms: Homo sapiens
Substrates and products: S-adenosyl-L-methionine + nicotinamide -> S-adenosyl-L-homocysteine + 1-methylnicotinamide
Inhibitors (-): N1-methylnicotinamide (IC50 0.06 mM for human protein, 0.03 mM for recombinant protein)
IC50: 0.06 mM for N1-methylnicotinamide (IC50 0.06 mM for human protein, 0.03 mM for recombinant protein)
KM: 0.0018 mM for S-adenosyl-L-methionine; 0.0022 mM for S-adenosyl-L-methionine (recombinant protein); 0.38 mM for nicotinamide (recombinant protein); 0.43 mM for nicotinamide
Source tissue: liver
Subunits: x * 29000, SDS-PAGE, recombinant protein
Molecular weight: 29000 Da (x * 29000, SDS-PAGE, recombinant protein)

Yan, L.; Otterness, D.M.; Kozak, C.A.; Weinshilboum, R.M. Mouse nicotinamide N-methyltransferase gene: molecular cloning, structural characterization, and chromosomal localization (1998), DNA Cell Biol., 17, 659-667.
Organisms: Mus musculus

Fujimura, S.; Okamura, A.; Ohmura, Y.; Moriyama, Y.; Ohwada, H.; Horitsu, K.; Ohkubo, M. Nicotinamide methyltransferase activity and cell-death in the liver of the mouse bearing Ehrlich ascites tumor (1996), Adv. Exp. Med. Biol., 398, 507-511.
Organisms: Mus musculus, Rattus norvegicus
Protein: bearing Ehrlich ascites tumor [Mus musculus]; bearing Walker 256 carcinosarcoma [Rattus norvegicus]
Source tissue: liver [Mus musculus, Rattus norvegicus]
Application: medicine (enzyme activity correlates with tumor growth and morphological changes resembling apoptosis) [Mus musculus, Rattus norvegicus]

Scheller, T.; Orgacka, H.; Szumlanski, C.L.; Weinshilboum, R.M. Mouse liver nicotinamide N-methyltransferase pharmacogenetics: biochemical properties and variation in activity among inbred strains (1996), Pharmacogenetics, 6, 43-53.
Organisms: Mus musculus, Mus musculus C57/BL6J
Protein: C57BL/6J [Mus musculus, Mus musculus C57/BL6J]
Substrates and products: S-adenosyl-L-methionine + nicotinamide -> S-adenosyl-L-homocysteine + 1-methylnicotinamide [Mus musculus, Mus musculus C57/BL6J]
KM: 0.0065 mM for S-adenosyl-L-methionine [Mus musculus]; 0.37 mM for nicotinamide [Mus musculus]
Specific activity: activity in male animals of different inbred strains [Mus musculus]
Localisation: cytosol [Mus musculus]
Source tissue: liver [Mus musculus]
pH optimum: 7.4 [Mus musculus]

Aoyama, K.; Matsubara, K.; Kondo, M.; Murakawa, Y.; Suno, M.; Yamashita, K.; Yamaguchi, S.; Kobayashi, S. Nicotinamide-N-methyltransferase is higher in the lumbar cerebrospinal fluid of patients with Parkinson's disease (2001), Neurosci. Lett., 298, 78-80.
Organisms: Homo sapiens
Source tissue: brain (lumbar cerebrospinal fluid)
Application: medicine (enzyme protein level is significantly elevated in younger patients with Parkinson's disease)

Kassem, H.S.; Sangar, V.; Cowan, R.; Clarke, N.; Margison, G.P. A potential role of heat shock proteins and nicotinamide N-methyl transferase in predicting response to radiation in bladder cancer (2002), Int. J. Cancer, 101, 454-460.
Organisms: Homo sapiens
Protein: radioresistant bladder carcinoma cell line MGH-UI
Source tissue: bladder
Application: medicine (possibly involved in response to radiation)

Okamura, A.; Ohmura, Y.; Islam, M.M.; Tagawa, M.; Horitsu, K.; Moriyama, Y.; Fujimura, S. Increased hepatic nicotinamide N-methyltransferase activity as a marker of cancer cachexia in mice bearing colon 26 adenocarcinoma (1998), Jpn. J. Cancer Res., 89, 649-656.
Organisms: Mus musculus
Protein: bearing colon 26 adenocarcinoma
Source tissue: liver
Application: medicine (levels of hepatic enzyme activity are closely associated with the degree of weight loss, use as marker of cancer cachexia)

Parsons, R.B.; Smith, M.L.; Williams, A.C.; Waring, R.H.; Ramsden, D.B. Expression of nicotinamide N-methyltransferase (E.C. 2.1.1.1) in the Parkinsonian brain (2002), J. Neuropathol. Exp. Neurol., 61, 111-124.
Organisms: Homo sapiens
Source tissue: brain
Application: medicine (significantly increased levels of enzyme protein and activity in brain of patients with Parkinson´s disease, study on brain tissue distribution)

Xu, J.; Moatamed, F.; Caldwell, J.S.; Walker, J.R.; Kraiem, Z.; Taki, K.; Brent, G.A.; Hershman, J.M. Enhanced expression of nicotinamide N-methyltransferase in human papillary thyroid carcinoma cells (2003), J. Clin. Endocrinol. Metab., 88, 4990-4996.
Organisms: Homo sapiens
Source tissue: carcinoma cell (papillary thyroid carcinoma cell); high enzyme activity in papillary carcinoma cell lines, no or low activity in normal thyroid tissue, thyroid primary cultures, anaplastic cancer cells, and medullary cancer cells
Application: medicine (significantly higher enzyme activity in papillary thyroid carcinoma cell lines than in controls)

Parsons, R.B.; Smith, S.W.; Waring, R.H.; Williams, A.C.; Ramsden, D.B. High expression of nicotinamide N-methyltransferase in patients with idiopathic Parkinson's disease (2003), Neurosci. Lett., 342, 13-16.
Organisms: Homo sapiens
Protein: patients with idiopathic Parkinson's disease
Application: medicine (expression of enzyme is significantly higher in cerebellum of patients with idiopathic Parkinson's disease than in control groups)

van Driel, L.M.; Smedts, H.P.; Helbing, W.A.; Isaacs, A.; Lindemans, J.; Uitterlinden, A.G.; van Duijn, C.M.; de Vries, J.H.; Steegers, E.A.; Steegers-Theunissen, R.P. Eight-fold increased risk for congenital heart defects in children carrying the nicotinamide N-methyltransferase polymorphism and exposed to medicines and low nicotinamide (2008), Eur. Heart J., 29, 1424-1431.
Organisms: Homo sapiens
Protein: NNMT (P40261)
Substrates and products: S-adenosyl-L-methionine + nicotinamide -> S-adenosyl-L-homocysteine + 1-methylnicotinamide (polymorphism in the nicotinamide N-methyltransferase (NNMT) gene as risk factor for complex congenital heart defects (CHDs))
Specific activity: study population, DNA analysis and allelic discrimination assay of the NNMT gene, distribution of nicotinamide N-methyltransferase genotypes in families, children carrying the NNMT A allele face additional risk of congenital heart defects (CHDs) in combination with peri-conception exposure to medicines and/or a low dietary nicotinamide intake
Source tissue: blood
Application: medicine (epidemiologic study to analyze risk factors for complex congenital heart defects (CHDs) and multifactorial aetiology)
Names used: NNMT

Tomida, M.; Ohtake, H.; Yokota, T.; Kobayashi, Y.; Kurosumi, M. Stat3 up-regulates expression of nicotinamide N-methyltransferase in human cancer cells (2008), J. Cancer Res. Clin. Oncol., 134, 551-559.
Organisms: Homo sapiens
Protein: NNMT (P40261)
Substrates and products: S-adenosyl-L-methionine + nicotinamide -> S-adenosyl-L-homocysteine + 1-methylnicotinamide (NNMT as potential candidate for a tumor marker)
Specific activity: signal transducers and activators of transcription 3 (Stat3)-regulated genes analyzed, expression of NNMT in cancer cells, promoter activity determined after transfection experiments with NNMT promoter-luciferase reporter construct, real-time PCR, Western-Blot and immunohistochemistry, correlation between the expression of NNMT and activated Stat3 in colon cancer cells, NNMT determined as a Stat3-regulated gene and as a potential tumor marker
Source tissue: HEK-293 cell (no expression of NNMT in); Hep-G2 cell (NNMT expression increased on stimulation of the cells with interleukin 6, NNMT promoter activity dependent on the activation of Stat3); HT-29 cell (colon cancer cells with high and constitutive expression of NNMT); MCF-7 cell (no expression of NNMT in); MDA-MB-468 cell (breast cancer cells with high and constitutive expression of NNMT); SW-480 cell (colon cancer cells, NNMT expression increased on stimulation of the cells with interleukin 6)
Cloning: expressed in Escherichia coli, NNMT promoter region, promoter-luciferase reporter construct generated, pGL2 vector
Purification: recombinant protein, gel fitration
Application: pharmacology (molecular targets for cancer therapy and diagnosis)
Names used: NNMT

Sartini, D.; Santarelli, A.; Rossi, V.; Goteri, G.; Rubini, C.; Ciavarella, D.; Lo Muzio, L.; Emanuelli, M. Nicotinamide N-methyltransferase upregulation inversely correlates with lymph node metastasis in oral squamous cell carcinoma (2007), Mol. Med., 13, 415-421.
Organisms: Homo sapiens
Protein: NNMT (P40261)
Substrates and products: S-adenosyl-L-methionine + nicotinamide -> S-adenosyl-L-homocysteine + 1-methylnicotinamide (NNMT potential as tumor marker)
Specific activity: expression levels of NNMT in oral squamous cell carcinoma (OSCC), quantitative real-time PCR, Western-Blot and immunohistochemical analyses, upregulation in tumor cells, correlation between NNMT upregulation and favorable prognosis of oral squamous cell carcinoma patients
Source tissue: oral mucosa; oral squamous cell carcinoma cell line
Application: pharmacology (NNMT as potential biomarker and therapeutic target)
Names used: NNMT

Zhang, L.; Miyaki, K.; Araki, J.; Nakayama, T.; Muramatsu, M. The relation between nicotinamide N-methyltransferase gene polymorphism and plasma homocysteine concentration in healthy Japanese men (2007), Thromb. Res., 121, 55-58.
Organisms: Homo sapiens
Protein: NNMT (P40261)
Substrates and products: S-adenosyl-L-methionine + nicotinamide -> S-adenosyl-L-homocysteine + 1-methylnicotinamide (NNMT gene polymorphism as potential marker for cardiovascular risk factors)
Specific activity: association between A/G single nucleotide polymorphism of NNMT gene and total homocysteine concentration in plasma of Japanese man analyzed, genotyping by PCR followed by melting curve analysis, NNMT genotype not determined as a strong determinant of total homocysteine concentration in plasma, modifying effect on plasma homocysteine concentration not excluded
Source tissue: blood plasma
Application: pharmacology (biomarkers for cardiovascular risk factors)
Names used: NNMT

Riederer, M.; Erwa, W.; Zimmermann, R.; Frank, S.; Zechner, R. Adipose tissue as a source of nicotinamide N-methyltransferase and homocysteine (2009), Atherosclerosis, 204, 412-417.
Organisms: Homo sapiens, Mus musculus
Protein: female and male C57BL/6J mice [Mus musculus]
Natural substrates and products: S-adenosyl-L-methionine + nicotinamide -> S-adenosyl-L-homocysteine + 1-methylnicotinamide [Mus musculus, Homo sapiens]
Cofactors: S-adenosyl-L-methionine [Mus musculus, Homo sapiens]
Activators (+): elevated enzyme activity during cell differentiation in adipose tissue [Mus musculus]
Inhibitors (-): 1-methylnicotinamide (product inhibition) [Mus musculus]
Expression: up-regulated (the enzyme is induced by nicotinic acid in adipose tissue) [Homo sapiens]; up-regulated (the enzyme is induced by nicotinic acid in white adipose tissue, but chronic treatment does not cause hyperhomocysteinemia, overview) [Mus musculus]
Source tissue: 3T3-L1 cell (elevated enzyme activity during cell differentiation in adipose tissue) [Mus musculus]; adipocyte [Homo sapiens]; adipocyte (NNMT expression profile, overview) [Mus musculus]; adipose tissue [Homo sapiens]; adipose tissue (expression analysis, overview) [Mus musculus]; embryonic fibroblast [Mus musculus]; liver [Homo sapiens]; liver (expression analysis, overview) [Mus musculus]
pH optimum: 7.2 (assay at) [Mus musculus]
Temperature optimum: 37 °C (assay at) [Mus musculus]
Names used: NNMT [Mus musculus, Homo sapiens]

Lu, W.; Zhu, H.; Wen, S.; Yang, W.; Shaw, G.M.; Lammer, E.J.; Finnell, R.H. Nicotinamide N-methyl transferase (NNMT) gene polymorphisms and risk for spina bifida (2008), Birth Defects Res. Part A Clin. Mol. Teratol., 82, 670-675.
Organisms: Homo sapiens
Protein: gene NNMT
Variants: identification of 11 single nucleotide polymorphisms in the 5'-UTR and 3'-UTR, as well as in exon 1 and intron 2, overview
Cloning: gene NNMT, genotyping, no allelic or genotypic association of the genetic variations of NNMT with spina bifida in the population of white non-hispanic individuals from California
Names used: NNMT

Emanuelli, M.; Santarelli, A.; Sartini, D.; Ciavarella, D.; Rossi, V.; Pozzi, V.; Rubini, C.; Lo Muzio, L. Nicotinamide N-methyltransferase upregulation correlates with tumour differentiation in oral squamous cell carcinoma (2010), Histol. Histopathol., 25, 15-20.
Organisms: Homo sapiens
Function: physiological function (the enzyme is involved in tumour differentiation in oral squamous cell carcinoma, overview)
Localisation: cytoplasm
Source tissue: epithelium; lymph node; enzyme expression levels in healthy oral mucosa and in oral squamous cell carcinomas, overview; oral mucosa; oral squamous cell carcinoma cell (high enzyme expression levels)
Variants: enzyme upregulation correlates with tumour differentiation in oral squamous cell carcinoma cells
Application: diagnostics (high enzyme expression levels in oral squamous cell carcinoma cells indicates a favourable prognosis in patients, whereas the absence of NNMT expression constitutes a hallmark of aggressive biological behaviour)
Names used: NNMT

Dostalek, M.; Hardy, K.D.; Milne, G.L.; Morrow, J.D.; Chen, C.; Gonzalez, F.J.; Gu, J.; Ding, X.; Johnson, D.A.; Johnson, J.A.; Martin, M.V.; Guengerich, F.P. Development of oxidative stress by cytochrome P450 induction in rodents is selective for barbiturates and related to loss of pyridine nucleotide-dependent protective systems (2008), J. Biol. Chem., 283, 17147-17157.
Organisms: Mus musculus, Mus musculus C57BL/6, Rattus norvegicus
Protein: C57BL/6 mice [Mus musculus, Mus musculus C57BL/6]
Activators (+): no activation by beta-naphthoflavone and ciprofibrate [Mus musculus]; Phenobarbital (activates 3-4fold in liver micorosomes) [Mus musculus]; Phenobarbital (activates the enzyme in liver microsomes) [Rattus norvegicus]
Inhibitors (-): Clofibrate (inhibits the enzyme in liver micorosomes) [Mus musculus]; Clofibrate (inhibits the enzyme in liver microsomes) [Rattus norvegicus]
Localisation: microsome [Mus musculus, Rattus norvegicus]
Source tissue: liver [Mus musculus, Rattus norvegicus]
Names used: NNMT [Mus musculus, Rattus norvegicus]

Tomida, M.; Mikami, I.; Takeuchi, S.; Nishimura, H.; Akiyama, H. Serum levels of nicotinamide N-methyltransferase in patients with lung cancer (2009), J. Cancer Res. Clin. Oncol., 135, 1223-1229.
Organisms: Homo sapiens
Natural substrates and products: NNMT catalyzes the N-methylation of nicotinamide and other structural analogs, and is involved in the biotransformation of many drugs and xenobiotic compounds
Source tissue: HT-29 cell; lung cancer cell (serum levels of NNMT are signficantly higher in lung cancer patients, overview); MDA-MB-468 cell; serum (sera from 24 healthy individuals, from 113 non-small cell lung cancer patients undergoing surgery, and from 50 nonneoplastic lung disease patients with chronic obstructive pulmonary disease. Serum levels of NNMT are signficantly higher in lung cancer patients, overview)
Cloning: gene NNMT, expression fo the GST-tagged enzyme in Escherichia coli strain JM109
Purification: recombinant GST-tagged enzyme from Escherichia coli strain JM109 by glutathione affinity chromatography and cleavage of the tag by thrombin
Application: diagnostics (NNMT is useful as a biomarker of lung cancer, stages I-III. The sensitivity of the detection in non-small cell lung cancer cells at 90% specficity increases from 25% to 32% when NNMT is used in combination with carcinoembryonic antigen, method development, overview)
Names used: NNMT

Wu, Y.; Siadaty, M.S.; Berens, M.E.; Hampton, G.M.; Theodorescu, D. Overlapping gene expression profiles of cell migration and tumor invasion in human bladder cancer identify metallothionein 1E and nicotinamide N-methyltransferase as novel regulators of cell migration (2008), Oncogene, 27, 6679-6689.
Organisms: Homo sapiens
Protein: gene NNMT
Function: malfunction (depletion of NNMT affects chemotaxis and chemokinesis); physiological function (enzyme expression is associated with cell migration)
Source tissue: 253J laval cell; bladder; SLT4 cell; urinary bladder cancer cell
Variants: siRNA knockdown of NNMT in SLT4 cells causes decreased cell proliferation in bladder cancer, the enzyme expression is associated with cell migration
Cloning: gene NNMT, expression profiling in bladder cancer cell lines, overview
Names used: NNMT

Mateuszuk, L.; Khomich, T.I.; Slominska, E.; Gajda, M.; Wojcik, L.; Lomnicka, M.; Gwozdz, P.; Chlopicki, S. Activation of nicotinamide N-methyltrasferase and increased formation of 1-methylnicotinamide (MNA) in atherosclerosis (2009), Pharmacol. Rep., 61, 76-85.
Organisms: Mus musculus, Mus musculus C57/BL6J
Protein: C57BL/6J mice [Mus musculus, Mus musculus C57/BL6J]
Natural substrates and products: S-adenosyl-L-methionine + nicotinamide -> S-adenosyl-L-homocysteine + 1-methylnicotinamide [Mus musculus, Mus musculus C57/BL6J]
Substrates and products: S-adenosyl-L-methionine + 4-methylnicotinamide -> S-adenosyl-L-homocysteine + 1,4-dimethylnicotinamide (assay for fluorometric determination of enzyme activity) [Mus musculus, Mus musculus C57/BL6J]
Cofactors: S-adenosyl-L-methionine [Mus musculus]
Function: physiological function (progression of vascular inflammation and atherosclerosis is associated with the upregulation of hepatic NNMT activity and subsequent increase in endogenous 1-methylnicotinamide plasma levels) [Mus musculus]
Expression: up-regulated (progression of vascular inflammation and atherosclerosis is associated with the upregulation of hepatic NNMT activity and subsequent increase in endogenous 1-methylnicotinamide plasma levels) [Mus musculus]
Localisation: cytosol [Mus musculus]
Source tissue: adipose tissue [Mus musculus]; adrenal gland [Mus musculus]; brain [Mus musculus]; carcinoma cell [Mus musculus]; heart [Mus musculus]; kidney [Mus musculus]; liver (high enzyme activity. Enzyme upregulation in vascular inflammation and atherosclerosis, overview) [Mus musculus]; lung [Mus musculus]; placenta [Mus musculus]; skeletal muscle [Mus musculus]
pH optimum: 8.6 (assay at, substrate 4-methoxybenzaldehyde) [Mus musculus]
Temperature optimum: 37 °C (assay at) [Mus musculus]
Names used: NNMT [Mus musculus]

Kim, H.C.; Mofarrahi, M.; Vassilakopoulos, T.; Maltais, F.; Sigala, I.; Debigare, R.; Bellenis, I.; Hussain, S.N. Expression and functional significance of nicotinamide N-methyl transferase in skeletal muscles of patients with chronic obstructive pulmonary disease (2010), Am. J. Respir. Crit. Care Med., 181, 797-805.
Organisms: Homo sapiens
Expression: up-regulated (expression is significantly elevated in the diaphragm and quadriceps muscles of patients with chronic obstructive pulmonary disease. The relative induction of expression is greater in the quadriceps muscle (10-fold) than it is in the diaphragm(2-fold). Expression correlates negatively with these verity of chronic obstructive pulmonary disease and limb muscle wasting. Expression in skeletal myoblasts is significantly induced by IL-6, transforming growth factor beta, and tumor necrosis factor-alpha. Overexpression in myoblasts triggers a significant increase in proliferation and migration, but has no influence on cell death)
Source tissue: diaphragm; quadriceps
Names used: nicotinamide N-methyl transferase

Parsons, R.B.; Aravindan, S.; Kadampeswaran, A.; Evans, E.A.; Sandhu, K.K.; Levy, E.R.; Thomas, M.G.; Austen, B.M.; Ramsden, D.B. The expression of nicotinamide N-methyltransferase increases ATP synthesis and protects SH-SY5Y neuroblastoma cells against the toxicity of Complex I inhibitors (2011), Biochem. J., 436, 145-155.
Organisms: Homo sapiens
Expression: up-regulated (expression is significantly elevated in a number of cancers, expression is significantly increased in the brains of patients who have died of Parkinsons disease)
Cloning: overexpressed in SH-SY5Y cell line
Names used: nicotinamide N-methyltransferase

Peng, Y.; Sartini, D.; Pozzi, V.; Wilk, D.; Emanuelli, M.; Yee, V.C. Structural basis of substrate recognition in human nicotinamide N-methyltransferase (2011), Biochemistry, 50, 7800-7808.
Organisms: Homo sapiens
Protein: NNMT (P40261)
Substrates and products: nicotinamide + S-adenosyl-L-methionine -> 1-methylnicotinamide + S-adenosyl-L-homocysteine
KM: 0.002 mM for S-adenosyl-L-methionine (0.0018-0.0022 mM, wild type protein, pH 8.6, 37°C); 0.005 mM for S-adenosyl-L-methionine (K100A/E101A/E103A mutant protein, pH 8.6, 37°C); 0.028 mM for S-adenosyl-L-methionine (Y20F mutant protein, pH 8.6, 37°C); 0.105 mM for nicotinamide (K100A/E101A/E103A mutant protein, pH 8.6, 37°C); 0.24 mM for nicotinamide (Y20F mutant protein, pH 8.6, 37°C); 0.4 mM for nicotinamide (0.43-0.38 mM, wild type protein, pH 8.6, 37°C); 0.63 mM for nicotinamide (Y20A mutant protein, pH 8.6, 37°C); 2.73 mM for S-adenosyl-L-methionine (D197A mutant protein, pH 8.6, 37°C); 3.5 mM for S-adenosyl-L-methionine (Y20A mutant protein, pH 8.6, 37°C); 11.8 mM for nicotinamide (D197A mutant protein, pH 8.6, 37°C)
kcat: 0.031 s-1 for nicotinamide (Y20A mutant protein, pH 8.6, 37°C); 0.036 s-1 for nicotinamide (D197A mutant protein, pH 8.6, 37°C); 0.041 s-1 for nicotinamide (Y20F mutant protein, pH 8.6, 37°C); 0.077 s-1 for nicotinamide (0.43-0.38 mM, wild type protein, pH 8.6, 37°C); 0.083 s-1 for nicotinamide (K100A/E101A/E103A mutant protein, pH 8.6, 37°C)
kcat/KM: 0.003 mM-1 s-1 for nicotinamide (D197A mutant protein, pH 8.6, 37°C); 0.005 mM-1 s-1 for nicotinamide (Y20A mutant protein, pH 8.6, 37°C); 0.009 mM-1 s-1 for S-adenosyl-L-methionine (Y20A mutant protein, pH 8.6, 37°C); 0.013 mM-1 s-1 for S-adenosyl-L-methionine (D197A mutant protein, pH 8.6, 37°C); 0.17 mM-1 s-1 for nicotinamide (Y20F mutant protein, pH 8.6, 37°C); 0.19 mM-1 s-1 for nicotinamide (0.18-0.2 1/sec*mM, wild type protein, pH 8.6, 37°C); 0.8 mM-1 s-1 for nicotinamide (K100A/E101A/E103A mutant protein, pH 8.6, 37°C); 1.5 mM-1 s-1 for S-adenosyl-L-methionine (Y20F mutant protein, pH 8.6, 37°C); 17 mM-1 s-1 for S-adenosyl-L-methionine (K100A/E101A/E103A mutant protein, pH 8.6, 37°C); 39 mM-1 s-1 for S-adenosyl-L-methionine (35-43 1/sec*mM, wild type protein, pH 8.6, 37°C)
Specific activity: 0.0011 µmol/min/mg (Y20A mutant protein, pH 8.6, 37°C); 0.0042 µmol/min/mg (D197A mutant protein, pH 8.6, 37°C); 0.077 µmol/min/mg (Y20F mutant protein, pH 8.6, 37°C); 0.14 µmol/min/mg (S201A mutant protein, pH 8.6, 37°C); 0.15 µmol/min/mg (wild type protein, pH 8.6, 37°C); 0.18 µmol/min/mg (K100A/E101A/E103A mutant protein, pH 8.6, 37°C); 0.21 µmol/min/mg (S213A mutant protein, pH 8.6, 37°C)
Variants: D197A (active site residue); K100A/E101A/E103A (His-tagged version, crystallization facilitated by reducing the entropy of three surface exposed residues); S201A (active site residue); S213A (active site residue); Y20A (active site residue); Y20F (active site residue)
Crystal structure: His-tagged K100A/E101A/E103A mutant, sitting drop vapor diffusion method, PEG3350
Cloning: expressed in Escherichia coli BL21(DE3)
Purification: His-tagged K100A/E101A/E103A mutant, immobilized metal ion affinity chromatography (Ni2+), gel filtration
Names used: nicotinamide N-methyltransferase

Sartini, D.; Pozzi, V.; Renzi, E.; Morganti, S.; Rocchetti, R.; Rubini, C.; Santarelli, A.; Lo Muzio, L.; Emanuelli, M. Analysis of tissue and salivary nicotinamide N-methyltransferase in oral squamous cell carcinoma: basis for the development of a noninvasive diagnostic test for early-stage disease (2012), Biol. Chem., 393, 505-511.
Organisms: Homo sapiens
Substrates and products: nicotinamide + S-adenosyl-L-methionine -> 1-methylnicotinamide + S-adenosyl-L-homocysteine
Expression: up-regulated (The activity levels are statistically significantly higher in oral squamous cell carcinoma than in adjacent normal oral mucosa)
Source tissue: squamous cell carcinoma cell
Subunits: x * 30000, Western blot analysis
Molecular weight: 30000 Da (x * 30000, Western blot analysis)
Names used: nicotinamide N-methyltransferase

Tang, S.W.; Yang, T.C.; Lin, W.C.; Chang, W.H.; Wang, C.C.; Lai, M.K.; Lin, J.Y. Nicotinamide N-methyltransferase induces cellular invasion through activating matrix metalloproteinase-2 expression in clear cell renal cell carcinoma cells (2011), Carcinogenesis, 32, 138-145.
Organisms: Homo sapiens
Expression: up-regulated (highly upregulated inclear cell renal carcinoma cell)
Source tissue: clear cell adenocarcinoma cell
Cloning: expressed in HEK293 cells

Xie, X.; Yu, H.; Wang, Y.; Zhou, Y.; Li, G.; Ruan, Z.; Li, F.; Wang, X.; Liu, H.; Zhang, J. Nicotinamide N-methyltransferase enhances the capacity of tumorigenesis associated with the promotion of cell cycle progression in human colorectal cancer cells (2014), Arch. Biochem. Biophys., 564, 52-66.
Organisms: Homo sapiens
Natural substrates and products: S-adenosyl-L-methionine + nicotinamide -> S-adenosyl-L-homocysteine + 1-methylnicotinamide
Cofactors: S-adenosyl-L-methionine
Function: physiological function (nicotinamide N-methyltransferase is involved in the biotransformation and detoxification of many drugs and xenobiotic compounds, it enhances the capacity of tumorigenesis associated with the promotion of cell cycle progression in human colorectal cancer cells. The enzyme significantly accelerates cell proliferation, enhances colony formation in vitro and tumorigenicity in mice, and inhibits apoptosis, it promotes cell cycle progression, increases ATP and 1-methylnicotinamide level and decreases ROS levels. 1-Methylnicotinamide also accelerates cell growth, inhibits apoptosis, promotes cell cycle progression, attenuates ROS production and increases ATP levels. The enzyme may play a vital role in energy balance and ROS induction, 1-Methylnicotinamide is beneficial in conditions such as inflammation and antioxidation)
Localisation: cytoplasm
Source tissue: colorectal cancer cell; HT-29 cell (exhibit high endogenous expression of enzyme NNMT); nicotinamide N-methyltransferase is overexpressed in several malignancies, including colorectal cancer cells. No constitutive expresion of the enzyme in colorectal cancer cells line SW480
Variants: downregulation of enzyme NNMT expression in HT-29 cells. Balb/c mice are injected with NNMT-transfected SW-480 cells, the enzyme significantly accelerates cell proliferation and enhances tumorigenicity in mice
pH optimum: 8.6 (assay at)
Temperature optimum: 37 °C (assay at)
Cloning: recombinant overexpression of enzyme NNMT in colorectal cancer cells line SW480 which lacks constitutive NNMT expression, quantitative real-time PCR analysis
Names used: NNMT

Liu, K.Y.; Mistry, R.J.; Aguirre, C.A.; Fasouli, E.S.; Thomas, M.G.; Klamt, F.; Ramsden, D.B.; Parsons, R.B. Nicotinamide N-methyltransferase increases complex I activity in SH-SY5Y cells via sirtuin 3 (2015), Biochem. Biophys. Res. Commun., 467, 491-496.
Organisms: Homo sapiens
Natural substrates and products: S-adenosyl-L-methionine + nicotinamide -> S-adenosyl-L-homocysteine + 1-methylnicotinamide
Cofactors: S-adenosyl-L-methionine
Function: in vitro overexpression of the enzyme has revealed many cytoprotective effects of NNMT, in particular increased complex I activity and ATP synthesis. siRNA-mediated silencing of sirtuin 3 expression decreases complex I activity in NNMT-expressing SH-SY5Y cells to that observed in wild-type SH-SY5Y, and significantly reduces cellular ATP content also; physiological function (expression of enzyme NNMT in enzyme-deficient SH-SY5Y human neuroblastoma cells significantly increases the expression of all three sirtuins, class III DNA deacetylase enzymes known to regulate mitochondrial energy production and cell cycle. Sirtuin 3 is a key mediator of NNMT-induced complex I activity and ATP synthesis. Central role for enzyme NNMT in the regulation of energy homeostasis)
Source tissue: brain (the enzyme is significantly overexpressed in a variety of diseases ranging from cancer to hepatic cirrhosis); SH-SY5Y human neuroblastoma cells have no endogenous expression of enzyme NNMT
Cloning: recombinant stable expression of NNMT-V5 in SH-SY5Y cells increases complex I activity via sirtuin 3
Names used: NNMT